MNXR202656: reaction in the MetaNetX namespace

Reaction: (S)-mandelonitrile (MNXM31853) = benzaldehyde (MNXM371) + hydrogen cyanide (MNXM727657)
Mass and charge balanced.
Compounds:
- (S)-mandelonitrile (MNXM31853; chebi:36941), C8H7NO, charge 0, SMILES N#C[C@@H](O)C1=CC=CC=C1
- benzaldehyde (MNXM371; chebi:17169), C7H6O, charge 0, SMILES O=CC1=CC=CC=C1
- hydrogen cyanide (MNXM727657; chebi:18407), CHN, charge 0, SMILES [H]C#N

The same reaction in each source database:
- Rhea 77427: benzaldehyde + hydrogen cyanide = (S)-mandelonitrile
